Caption: Polyamine and ethylene biosynthetic pathway with special reference to seaweeds. ODC, ornithine decarboxylase; DFMA, difluoromethylarginine; DFMO, difluoromethylornithine; DMSP, Dimethylsufoniopropionate; CHA, cyclohexylamine; CHAS, cyclohexylammonium sulfate; DCHA, dicyclohexylamine; ACA, 1′-acetoxychavicol acetate; MGBG, methylglyoxal bis-guanylhydrazone; AVG, aminoethoxyvinylglycine; NO, nitric oxide; SPDS, spermidine synthase; SPMS, spermine synthase; ACL5, acaulis5. Symbol “X” in red circle in several steps indicate the inhibitor for respective PA biosynthesis pathway. Symbol “?” in green questioned the existence of Spm biosynthesis pathway in seaweeds.
Paper: Polyamines in morphogenesis and development: a promising research area in seaweeds. Manoj Kumar, et al. Front Plant Sci. 2015;6:27. PMC4316711, Figure 1
Pathway figure: Polyamine and ethylene biosynthetic pathway with special reference to seaweeds
